Pathway figure: Mechanism underlying the therapeutic effect of PT on IDD
Paper: Plastrum testudinis Ameliorates Oxidative Stress in Nucleus Pulposus Cells via Downregulating the TNF-α Signaling Pathway. Peng Zhang, et al. Pharmaceuticals (Basel). 2023 Oct;16(10). PMC10610230, F7
Text mining of the figure suggests these Homo sapiens genes: TNF, PTGS2, FOS, JUN, EDN1, COL2A1, ACAN

Caption: Mechanism underlying the therapeutic effect of PT on IDD. PT could downregulate the expression of inflammation-specific targets including TNF-α, FOS, JUN, PTGS2 and EDN1 on the TNF-α signaling pathway as well as cellular senescence marker p16, inflammatory factor IL-6, and upregulate the expressions of COL2A1 and ACAN, thus leading to a suppressive effect on inflammatory response and oxidative stress in NPCs.
